enabled by ZNF212 Hsap PMID:34815492
GO-CAM causal activity model. Organism: Homo sapiens.

Steps, upstream to downstream:
1. DNA-binding transcription activator activity, RNA polymerase II-specific, enabled by ZNF212 [PMID 34815492]
   input: PLD3 [PMID 34815492]
   occurs in: nucleus [PMID 34815492]
   part of: positive regulation of transcription by RNA polymerase II [PMID 34815492]
2. activity of ZNF212 [PMID 34815492]
   is causally upstream of or within step 3 (neuron apoptotic process) [PMID 34815492]
3. neuron apoptotic process
   occurs in: Purkinje cell [PMID 34815492]
4. activity of ZNF212 [PMID 34815492]
   is causally upstream of or within walking behavior [PMID 34815492]

Gene products: PLD3, ZNF212